Protein: Ccnd2 (cyclin D2)
Species: Mus musculus
Database: PhosphoSitePlus regulatory sites
Protein type: Cell cycle regulation; Motility/polarity/chemotaxis
UniProt: P30280

Modified sites with a known effect (2):
- K270 ubiquitylation: EQHNAGSkSVEDPDQ | domain Cyclin_C | function: protein degradation | process: cell cycle regulation; carcinogenesis, inhibited | PMID 22323446
- T280 phosphorylation: EDPDQATtPTDVRDV | domain Cyclin_C | function: protein degradation; intracellular localization | note: degradation of itself and p27Kip1 | PMID 17452458
